Left side:
- N-(9Z-octadecenoyl)-taurine [N-oleoyltaurine(1−)]: CHEBI:146191; formula C20H38NO4S, charge -1; SMILES CCCCCCCC/C=C\CCCCCCCC(=O)NCCS(=O)(=O)[O-]
- H2O [water]: CHEBI:15377; formula H2O, charge 0; SMILES O
Right side:
- taurine [taurine zwitterion]: CHEBI:507393; formula C2H7NO3S, charge 0; SMILES [NH3+]CCS(=O)(=O)[O-]
- (9Z)-octadecenoate [oleate]: CHEBI:30823; formula C18H33O2, charge -1; SMILES CCCCCCCC/C=C\CCCCCCCC(=O)[O-]
Reaction SMILES (left to right): CCCCCCCC/C=C\CCCCCCCC(=O)NCCS(=O)(=O)[O-].[H]O[H]>>[NH3+]CCS(=O)(=O)[O-].CCCCCCCC/C=C\CCCCCCCC(=O)[O-]
Status: approved, chemically balanced.

Enzymes curated in Swiss-Prot (4 proteins, 4 organisms):
- Homo sapiens (Human): FAAH, Fatty-acid amide hydrolase 1 (O00519; physiological direction left-to-right; experimental; PMID:17015445)
- Rattus norvegicus (Rat): Faah, Fatty-acid amide hydrolase 1 (P97612; physiological direction left-to-right; experimental; PMID:15533037)
- Mus musculus (Mouse): Faah, Fatty-acid amide hydrolase 1 (O08914; physiological direction left-to-right; curator inference; PMID:15533037)
- Sus scrofa (Pig): FAAH, Fatty-acid amide hydrolase 1 (Q9TUI8; physiological direction left-to-right; by similarity)

Literature: PMID:15533037

These participants make up RHEA:63148: N-(9Z-octadecenoyl)-taurine + H2O = taurine + (9Z)-octadecenoate
